2,4,5,2',4',5'-hexachlorobiphenyl (part 5 of 20)
Mus musculus, Comparative Toxicogenomics Database, MeSH C014024

- [2,4,4'-trichlorobiphenyl co-treated with 2,5,2',5'-tetrachlorobiphenyl co-treated with 2,4,5,2',5'-pentachlorobiphenyl co-treated with 2,2',3',4,4',5-hexachlorobiphenyl co-treated with 2,4,5,2',4',5'-hexachlorobiphenyl co-treated with PCB 180] results in increased expression of CPAP mRNA (PMID 25510870)
- [2,4,4'-trichlorobiphenyl co-treated with 2,5,2',5'-tetrachlorobiphenyl co-treated with 2,4,5,2',5'-pentachlorobiphenyl co-treated with 2,2',3',4,4',5-hexachlorobiphenyl co-treated with 2,4,5,2',4',5'-hexachlorobiphenyl co-treated with PCB 180] results in increased expression of CPNE1 mRNA (PMID 25510870)
- [2,4,4'-trichlorobiphenyl co-treated with 2,5,2',5'-tetrachlorobiphenyl co-treated with 2,4,5,2',5'-pentachlorobiphenyl co-treated with 2,2',3',4,4',5-hexachlorobiphenyl co-treated with 2,4,5,2',4',5'-hexachlorobiphenyl co-treated with PCB 180] results in decreased expression of CPNE9 mRNA (PMID 25510870)
- [2,4,4'-trichlorobiphenyl co-treated with 2,5,2',5'-tetrachlorobiphenyl co-treated with 2,4,5,2',5'-pentachlorobiphenyl co-treated with 2,2',3',4,4',5-hexachlorobiphenyl co-treated with 2,4,5,2',4',5'-hexachlorobiphenyl co-treated with PCB 180] results in decreased expression of CPSF4L mRNA (PMID 25510870)
- [2,4,5,2',4',5'-hexachlorobiphenyl co-treated with Dietary Fats] results in decreased expression of CPT1A mRNA (PMID 23618531)
- [bisphenol A co-treated with Tetrachlorodibenzodioxin co-treated with 2,4,5,2',4',5'-hexachlorobiphenyl co-treated with Diethylhexyl Phthalate] affects the reaction [[Dietary Fats co-treated with Sucrose] affects the expression of CPT1A mRNA] (PMID 25909471)
- [Tetrachlorodibenzodioxin co-treated with 2,4,5,2',4',5'-hexachlorobiphenyl co-treated with Diethylhexyl Phthalate co-treated with bisphenol A] results in increased expression of CPT1A mRNA (PMID 28433925)
- [Tetrachlorodibenzodioxin co-treated with 2,4,5,2',4',5'-hexachlorobiphenyl co-treated with Diethylhexyl Phthalate co-treated with bisphenol A] results in increased expression of CPT1B mRNA (PMID 28433925)
- [Dietary Fats co-treated with 2,4,5,2',4',5'-hexachlorobiphenyl] results in decreased expression of CPT2 mRNA (PMID 23618531)
- [2,4,4'-trichlorobiphenyl co-treated with 2,5,2',5'-tetrachlorobiphenyl co-treated with 2,4,5,2',5'-pentachlorobiphenyl co-treated with 2,2',3',4,4',5-hexachlorobiphenyl co-treated with 2,4,5,2',4',5'-hexachlorobiphenyl co-treated with PCB 180] results in increased expression of CPTP mRNA (PMID 25510870)
- [2,4,4'-trichlorobiphenyl co-treated with 2,5,2',5'-tetrachlorobiphenyl co-treated with 2,4,5,2',5'-pentachlorobiphenyl co-treated with 2,2',3',4,4',5-hexachlorobiphenyl co-treated with 2,4,5,2',4',5'-hexachlorobiphenyl co-treated with PCB 180] results in decreased expression of CRB3 mRNA (PMID 25510870)
- [2,4,4'-trichlorobiphenyl co-treated with 2,5,2',5'-tetrachlorobiphenyl co-treated with 2,4,5,2',5'-pentachlorobiphenyl co-treated with 2,2',3',4,4',5-hexachlorobiphenyl co-treated with 2,4,5,2',4',5'-hexachlorobiphenyl co-treated with PCB 180] results in decreased expression of CREBL2 mRNA (PMID 25510870)
- [Tetrachlorodibenzodioxin co-treated with 2,4,5,2',4',5'-hexachlorobiphenyl co-treated with Diethylhexyl Phthalate co-treated with bisphenol A] results in decreased expression of CREM mRNA (PMID 28433925)
- [2,4,4'-trichlorobiphenyl co-treated with 2,5,2',5'-tetrachlorobiphenyl co-treated with 2,4,5,2',5'-pentachlorobiphenyl co-treated with 2,2',3',4,4',5-hexachlorobiphenyl co-treated with 2,4,5,2',4',5'-hexachlorobiphenyl co-treated with PCB 180] results in decreased expression of CRHR2 mRNA (PMID 25510870)
- [2,4,4'-trichlorobiphenyl co-treated with 2,5,2',5'-tetrachlorobiphenyl co-treated with 2,4,5,2',5'-pentachlorobiphenyl co-treated with 2,2',3',4,4',5-hexachlorobiphenyl co-treated with 2,4,5,2',4',5'-hexachlorobiphenyl co-treated with PCB 180] results in decreased expression of CRIPTO mRNA (PMID 25510870)
- [2,4,4'-trichlorobiphenyl co-treated with 2,5,2',5'-tetrachlorobiphenyl co-treated with 2,4,5,2',5'-pentachlorobiphenyl co-treated with 2,2',3',4,4',5-hexachlorobiphenyl co-treated with 2,4,5,2',4',5'-hexachlorobiphenyl co-treated with PCB 180] results in decreased expression of CRLF1 mRNA (PMID 25510870)
- [Tetrachlorodibenzodioxin co-treated with 2,4,5,2',4',5'-hexachlorobiphenyl co-treated with Diethylhexyl Phthalate co-treated with bisphenol A] results in decreased expression of CROT mRNA (PMID 28433925)
- [2,4,4'-trichlorobiphenyl co-treated with 2,5,2',5'-tetrachlorobiphenyl co-treated with 2,4,5,2',5'-pentachlorobiphenyl co-treated with 2,2',3',4,4',5-hexachlorobiphenyl co-treated with 2,4,5,2',4',5'-hexachlorobiphenyl co-treated with PCB 180] results in decreased expression of CRTAM mRNA (PMID 25510870)
- [Tetrachlorodibenzodioxin co-treated with 2,4,5,2',4',5'-hexachlorobiphenyl co-treated with Diethylhexyl Phthalate co-treated with bisphenol A] results in increased expression of CRY2 mRNA (PMID 28433925)
- [2,4,4'-trichlorobiphenyl co-treated with 2,5,2',5'-tetrachlorobiphenyl co-treated with 2,4,5,2',5'-pentachlorobiphenyl co-treated with 2,2',3',4,4',5-hexachlorobiphenyl co-treated with 2,4,5,2',4',5'-hexachlorobiphenyl co-treated with PCB 180] results in decreased expression of CRYAB mRNA (PMID 25510870)
- [2,4,4'-trichlorobiphenyl co-treated with 2,5,2',5'-tetrachlorobiphenyl co-treated with 2,4,5,2',5'-pentachlorobiphenyl co-treated with 2,2',3',4,4',5-hexachlorobiphenyl co-treated with 2,4,5,2',4',5'-hexachlorobiphenyl co-treated with PCB 180] results in decreased expression of CRYBB2 mRNA (PMID 25510870)
- [2,4,4'-trichlorobiphenyl co-treated with 2,5,2',5'-tetrachlorobiphenyl co-treated with 2,4,5,2',5'-pentachlorobiphenyl co-treated with 2,2',3',4,4',5-hexachlorobiphenyl co-treated with 2,4,5,2',4',5'-hexachlorobiphenyl co-treated with PCB 180] results in increased expression of CRYBG3 mRNA (PMID 25510870)
- [2,4,4'-trichlorobiphenyl co-treated with 2,5,2',5'-tetrachlorobiphenyl co-treated with 2,4,5,2',5'-pentachlorobiphenyl co-treated with 2,2',3',4,4',5-hexachlorobiphenyl co-treated with 2,4,5,2',4',5'-hexachlorobiphenyl co-treated with PCB 180] results in decreased expression of CSDC2 mRNA (PMID 25510870)
- [2,4,4'-trichlorobiphenyl co-treated with 2,5,2',5'-tetrachlorobiphenyl co-treated with 2,4,5,2',5'-pentachlorobiphenyl co-treated with 2,2',3',4,4',5-hexachlorobiphenyl co-treated with 2,4,5,2',4',5'-hexachlorobiphenyl co-treated with PCB 180] results in decreased expression of CSMD3 mRNA (PMID 25510870)
- [2,4,4'-trichlorobiphenyl co-treated with 2,5,2',5'-tetrachlorobiphenyl co-treated with 2,4,5,2',5'-pentachlorobiphenyl co-treated with 2,2',3',4,4',5-hexachlorobiphenyl co-treated with 2,4,5,2',4',5'-hexachlorobiphenyl co-treated with PCB 180] results in decreased expression of CSN3 mRNA (PMID 25510870)
- [2,4,4'-trichlorobiphenyl co-treated with 2,5,2',5'-tetrachlorobiphenyl co-treated with 2,4,5,2',5'-pentachlorobiphenyl co-treated with 2,2',3',4,4',5-hexachlorobiphenyl co-treated with 2,4,5,2',4',5'-hexachlorobiphenyl co-treated with PCB 180] results in increased expression of CSPP1 mRNA (PMID 25510870)
- [2,4,4'-trichlorobiphenyl co-treated with 2,5,2',5'-tetrachlorobiphenyl co-treated with 2,4,5,2',5'-pentachlorobiphenyl co-treated with 2,2',3',4,4',5-hexachlorobiphenyl co-treated with 2,4,5,2',4',5'-hexachlorobiphenyl co-treated with PCB 180] results in decreased expression of CSRP1 mRNA (PMID 25510870)
- [2,4,4'-trichlorobiphenyl co-treated with 2,5,2',5'-tetrachlorobiphenyl co-treated with 2,4,5,2',5'-pentachlorobiphenyl co-treated with 2,2',3',4,4',5-hexachlorobiphenyl co-treated with 2,4,5,2',4',5'-hexachlorobiphenyl co-treated with PCB 180] results in decreased expression of CST13 mRNA (PMID 25510870)
- [2,4,4'-trichlorobiphenyl co-treated with 2,5,2',5'-tetrachlorobiphenyl co-treated with 2,4,5,2',5'-pentachlorobiphenyl co-treated with 2,2',3',4,4',5-hexachlorobiphenyl co-treated with 2,4,5,2',4',5'-hexachlorobiphenyl co-treated with PCB 180] results in decreased expression of CST3 mRNA (PMID 25510870)
- [2,4,4'-trichlorobiphenyl co-treated with 2,5,2',5'-tetrachlorobiphenyl co-treated with 2,4,5,2',5'-pentachlorobiphenyl co-treated with 2,2',3',4,4',5-hexachlorobiphenyl co-treated with 2,4,5,2',4',5'-hexachlorobiphenyl co-treated with PCB 180] results in decreased expression of CST6 mRNA (PMID 25510870)
- [2,4,4'-trichlorobiphenyl co-treated with 2,5,2',5'-tetrachlorobiphenyl co-treated with 2,4,5,2',5'-pentachlorobiphenyl co-treated with 2,2',3',4,4',5-hexachlorobiphenyl co-treated with 2,4,5,2',4',5'-hexachlorobiphenyl co-treated with PCB 180] results in decreased expression of CTF2 mRNA (PMID 25510870)
- [2,4,4'-trichlorobiphenyl co-treated with 2,5,2',5'-tetrachlorobiphenyl co-treated with 2,4,5,2',5'-pentachlorobiphenyl co-treated with 2,2',3',4,4',5-hexachlorobiphenyl co-treated with 2,4,5,2',4',5'-hexachlorobiphenyl co-treated with PCB 180] results in decreased expression of CTNND1 mRNA (PMID 25510870)
- [2,4,4'-trichlorobiphenyl co-treated with 2,5,2',5'-tetrachlorobiphenyl co-treated with 2,4,5,2',5'-pentachlorobiphenyl co-treated with 2,2',3',4,4',5-hexachlorobiphenyl co-treated with 2,4,5,2',4',5'-hexachlorobiphenyl co-treated with PCB 180] results in decreased expression of CTRC mRNA (PMID 25510870)
- [2,4,4'-trichlorobiphenyl co-treated with 2,5,2',5'-tetrachlorobiphenyl co-treated with 2,4,5,2',5'-pentachlorobiphenyl co-treated with 2,2',3',4,4',5-hexachlorobiphenyl co-treated with 2,4,5,2',4',5'-hexachlorobiphenyl co-treated with PCB 180] results in increased expression of CTXN1 mRNA (PMID 25510870)
- [2,4,4'-trichlorobiphenyl co-treated with 2,5,2',5'-tetrachlorobiphenyl co-treated with 2,4,5,2',5'-pentachlorobiphenyl co-treated with 2,2',3',4,4',5-hexachlorobiphenyl co-treated with 2,4,5,2',4',5'-hexachlorobiphenyl co-treated with PCB 180] results in decreased expression of CUTAL mRNA (PMID 25510870)
- [2,4,4'-trichlorobiphenyl co-treated with 2,5,2',5'-tetrachlorobiphenyl co-treated with 2,4,5,2',5'-pentachlorobiphenyl co-treated with 2,2',3',4,4',5-hexachlorobiphenyl co-treated with 2,4,5,2',4',5'-hexachlorobiphenyl co-treated with PCB 180] results in increased expression of CXCL12 mRNA (PMID 25510870)
- [Tetrachlorodibenzodioxin co-treated with 2,4,5,2',4',5'-hexachlorobiphenyl co-treated with Diethylhexyl Phthalate co-treated with bisphenol A] results in decreased expression of CYB5R3 mRNA (PMID 28433925)
- [2,4,4'-trichlorobiphenyl co-treated with 2,5,2',5'-tetrachlorobiphenyl co-treated with 2,4,5,2',5'-pentachlorobiphenyl co-treated with 2,2',3',4,4',5-hexachlorobiphenyl co-treated with 2,4,5,2',4',5'-hexachlorobiphenyl co-treated with PCB 180] results in decreased expression of CYCT mRNA (PMID 25510870)
- [2,4,4'-trichlorobiphenyl co-treated with 2,5,2',5'-tetrachlorobiphenyl co-treated with 2,4,5,2',5'-pentachlorobiphenyl co-treated with 2,2',3',4,4',5-hexachlorobiphenyl co-treated with 2,4,5,2',4',5'-hexachlorobiphenyl co-treated with PCB 180] results in decreased expression of CYP11B1 mRNA (PMID 25510870)
- [2,4,4'-trichlorobiphenyl co-treated with 2,5,2',5'-tetrachlorobiphenyl co-treated with 2,4,5,2',5'-pentachlorobiphenyl co-treated with 2,2',3',4,4',5-hexachlorobiphenyl co-treated with 2,4,5,2',4',5'-hexachlorobiphenyl co-treated with PCB 180] results in decreased expression of CYP17A1 mRNA (PMID 25510870)
- 2,4,5,2',4',5'-hexachlorobiphenyl inhibits the reaction [3,4,3',4'-tetrachlorobiphenyl results in increased expression of CYP1A1 mRNA] (PMID 12628580)
- 2,4,5,2',4',5'-hexachlorobiphenyl inhibits the reaction [3,4,5,3',4'-pentachlorobiphenyl results in increased expression of CYP1A1 mRNA] (PMID 12628580)
- 2,4,5,2',4',5'-hexachlorobiphenyl inhibits the reaction [Tetrachlorodibenzodioxin results in increased expression of CYP1A1 mRNA] (PMID 12628580)
- 2,4,5,2',4',5'-hexachlorobiphenyl promotes the reaction [[3,4,5,3',4'-pentachlorobiphenyl co-treated with Diethylnitrosamine] results in increased expression of CYP1A1 mRNA] (PMID 23457121)
- [Tetrachlorodibenzodioxin co-treated with bisphenol A co-treated with 2,4,5,2',4',5'-hexachlorobiphenyl co-treated with Diethylhexyl Phthalate] results in increased expression of CYP1A1 mRNA (PMID 23756648)
- CYP1A2 results in decreased susceptibility to 2,4,5,2',4',5'-hexachlorobiphenyl (PMID 21571617)
- [Tetrachlorodibenzodioxin co-treated with 2,4,5,2',4',5'-hexachlorobiphenyl co-treated with Diethylhexyl Phthalate co-treated with bisphenol A] results in decreased expression of CYP1A2 mRNA (PMID 28433925)
- [Dietary Sucrose co-treated with Dietary Fats co-treated with bisphenol A co-treated with Diethylhexyl Phthalate co-treated with Tetrachlorodibenzodioxin co-treated with 2,4,5,2',4',5'-hexachlorobiphenyl] results in decreased expression of CYP1A3 mRNA (PMID 30722647)
- [2,4,4'-trichlorobiphenyl co-treated with 2,5,2',5'-tetrachlorobiphenyl co-treated with 2,4,5,2',5'-pentachlorobiphenyl co-treated with 2,2',3',4,4',5-hexachlorobiphenyl co-treated with 2,4,5,2',4',5'-hexachlorobiphenyl co-treated with PCB 180] results in increased expression of CYP20A1 mRNA (PMID 25510870)
- NR1I3 protein affects the reaction [[retinol acetate co-treated with 2,4,5,2',4',5'-hexachlorobiphenyl] results in increased expression of CYP26A1 mRNA] (PMID 31449830)
- NR1I3 protein affects the reaction [[retinol acetate co-treated with 2,4,5,2',4',5'-hexachlorobiphenyl] results in increased expression of CYP26A1 protein] (PMID 31449830)
- [retinol acetate co-treated with 2,4,5,2',4',5'-hexachlorobiphenyl] results in increased expression of CYP26A1 mRNA (PMID 31449830)
- [retinol acetate co-treated with 2,4,5,2',4',5'-hexachlorobiphenyl] results in increased expression of CYP26A1 protein (PMID 31449830)
- [2,4,4'-trichlorobiphenyl co-treated with 2,5,2',5'-tetrachlorobiphenyl co-treated with 2,4,5,2',5'-pentachlorobiphenyl co-treated with 2,2',3',4,4',5-hexachlorobiphenyl co-treated with 2,4,5,2',4',5'-hexachlorobiphenyl co-treated with PCB 180] results in increased expression of CYP27B1 mRNA (PMID 25510870)
- [Tetrachlorodibenzodioxin co-treated with 2,4,5,2',4',5'-hexachlorobiphenyl co-treated with Diethylhexyl Phthalate co-treated with bisphenol A] results in increased expression of CYP2A4 mRNA (PMID 28433925)
- [2,4,5,2',4',5'-hexachlorobiphenyl co-treated with Diethylnitrosamine] results in increased expression of CYP2B10 mRNA (PMID 23457121)
- [bisphenol A co-treated with Diethylhexyl Phthalate co-treated with Tetrachlorodibenzodioxin co-treated with 2,4,5,2',4',5'-hexachlorobiphenyl] affects the expression of CYP2B10 mRNA (PMID 30722647)
- [Dietary Fats co-treated with Dietary Sucrose] affects the reaction [[bisphenol A co-treated with Diethylhexyl Phthalate co-treated with Tetrachlorodibenzodioxin co-treated with 2,4,5,2',4',5'-hexachlorobiphenyl] affects the expression of CYP2B10 mRNA] (PMID 30722647)
- NR1I3 protein affects the reaction [2,4,5,2',4',5'-hexachlorobiphenyl results in increased expression of CYP2B10 mRNA] (PMID 31449830)
- NR1I3 protein affects the reaction [2,4,5,2',4',5'-hexachlorobiphenyl results in increased expression of CYP2B10 protein] (PMID 31449830)
- [2,4,4'-trichlorobiphenyl co-treated with 2,5,2',5'-tetrachlorobiphenyl co-treated with 2,4,5,2',5'-pentachlorobiphenyl co-treated with 2,2',3',4,4',5-hexachlorobiphenyl co-treated with 2,4,5,2',4',5'-hexachlorobiphenyl co-treated with PCB 180] results in decreased expression of CYP2B9 mRNA (PMID 25510870)
- [Tetrachlorodibenzodioxin co-treated with 2,4,5,2',4',5'-hexachlorobiphenyl co-treated with Diethylhexyl Phthalate co-treated with bisphenol A] results in decreased expression of CYP2C29 mRNA (PMID 28433925)
- [2,4,4'-trichlorobiphenyl co-treated with 2,5,2',5'-tetrachlorobiphenyl co-treated with 2,4,5,2',5'-pentachlorobiphenyl co-treated with 2,2',3',4,4',5-hexachlorobiphenyl co-treated with 2,4,5,2',4',5'-hexachlorobiphenyl co-treated with PCB 180] results in decreased expression of CYP2C38 mRNA (PMID 25510870)
- [Tetrachlorodibenzodioxin co-treated with 2,4,5,2',4',5'-hexachlorobiphenyl co-treated with Diethylhexyl Phthalate co-treated with bisphenol A] results in decreased expression of CYP2C54 mRNA (PMID 28433925)
- [Tetrachlorodibenzodioxin co-treated with 2,4,5,2',4',5'-hexachlorobiphenyl co-treated with Diethylhexyl Phthalate co-treated with bisphenol A] results in decreased expression of CYP2C67 mRNA (PMID 28433925)
- [Tetrachlorodibenzodioxin co-treated with 2,4,5,2',4',5'-hexachlorobiphenyl co-treated with Diethylhexyl Phthalate co-treated with bisphenol A] results in decreased expression of CYP2C68 mRNA (PMID 28433925)
- [Tetrachlorodibenzodioxin co-treated with 2,4,5,2',4',5'-hexachlorobiphenyl co-treated with Diethylhexyl Phthalate co-treated with bisphenol A] results in decreased expression of CYP2C70 mRNA (PMID 28433925)
- [2,4,4'-trichlorobiphenyl co-treated with 2,5,2',5'-tetrachlorobiphenyl co-treated with 2,4,5,2',5'-pentachlorobiphenyl co-treated with 2,2',3',4,4',5-hexachlorobiphenyl co-treated with 2,4,5,2',4',5'-hexachlorobiphenyl co-treated with PCB 180] results in decreased expression of CYP2D34 mRNA (PMID 25510870)
- [2,4,4'-trichlorobiphenyl co-treated with 2,5,2',5'-tetrachlorobiphenyl co-treated with 2,4,5,2',5'-pentachlorobiphenyl co-treated with 2,2',3',4,4',5-hexachlorobiphenyl co-treated with 2,4,5,2',4',5'-hexachlorobiphenyl co-treated with PCB 180] results in decreased expression of CYP2J13 mRNA (PMID 25510870)
- [Tetrachlorodibenzodioxin co-treated with 2,4,5,2',4',5'-hexachlorobiphenyl co-treated with Diethylhexyl Phthalate co-treated with bisphenol A] results in decreased expression of CYP2J5 mRNA (PMID 28433925)
- [2,4,4'-trichlorobiphenyl co-treated with 2,5,2',5'-tetrachlorobiphenyl co-treated with 2,4,5,2',5'-pentachlorobiphenyl co-treated with 2,2',3',4,4',5-hexachlorobiphenyl co-treated with 2,4,5,2',4',5'-hexachlorobiphenyl co-treated with PCB 180] results in decreased expression of CYP2R1 mRNA (PMID 25510870)
- [Tetrachlorodibenzodioxin co-treated with 2,4,5,2',4',5'-hexachlorobiphenyl co-treated with Diethylhexyl Phthalate co-treated with bisphenol A] results in decreased expression of CYP2R1 mRNA (PMID 28433925)
- [Tetrachlorodibenzodioxin co-treated with 2,4,5,2',4',5'-hexachlorobiphenyl co-treated with Diethylhexyl Phthalate co-treated with bisphenol A] results in increased expression of CYP2U1 mRNA (PMID 28433925)
- [Tetrachlorodibenzodioxin co-treated with 2,4,5,2',4',5'-hexachlorobiphenyl co-treated with Diethylhexyl Phthalate co-treated with bisphenol A] results in increased expression of CYP39A1 mRNA (PMID 28433925)
- [bisphenol A co-treated with Diethylhexyl Phthalate co-treated with Tetrachlorodibenzodioxin co-treated with 2,4,5,2',4',5'-hexachlorobiphenyl] results in increased expression of CYP3A11 mRNA (PMID 30722647)
- [Dietary Fats co-treated with Dietary Sucrose] inhibits the reaction [[bisphenol A co-treated with Diethylhexyl Phthalate co-treated with Tetrachlorodibenzodioxin co-treated with 2,4,5,2',4',5'-hexachlorobiphenyl] results in increased expression of CYP3A11 mRNA] (PMID 30722647)
- [Dietary Sucrose co-treated with Dietary Fats co-treated with bisphenol A co-treated with Diethylhexyl Phthalate co-treated with Tetrachlorodibenzodioxin co-treated with 2,4,5,2',4',5'-hexachlorobiphenyl] results in decreased expression of CYP3A11 mRNA (PMID 30722647)
- 2,4,5,2',4',5'-hexachlorobiphenyl inhibits the reaction [Tetrachlorodibenzodioxin results in decreased expression of CYP3A13 mRNA] (PMID 21851831)
- Tetrachlorodibenzodioxin inhibits the reaction [2,4,5,2',4',5'-hexachlorobiphenyl results in increased expression of CYP3A13 mRNA] (PMID 21851831)
- [2,4,4'-trichlorobiphenyl co-treated with 2,5,2',5'-tetrachlorobiphenyl co-treated with 2,4,5,2',5'-pentachlorobiphenyl co-treated with 2,2',3',4,4',5-hexachlorobiphenyl co-treated with 2,4,5,2',4',5'-hexachlorobiphenyl co-treated with PCB 180] results in decreased expression of CYP46A1 mRNA (PMID 25510870)
- [Tetrachlorodibenzodioxin co-treated with 2,4,5,2',4',5'-hexachlorobiphenyl co-treated with Diethylhexyl Phthalate co-treated with bisphenol A] results in increased expression of CYP4A10 mRNA (PMID 28433925)
- 2,4,5,2',4',5'-hexachlorobiphenyl affects the reaction [NR1I2 protein affects the expression of CYP4A12A mRNA] (PMID 32352317)
- [Tetrachlorodibenzodioxin co-treated with 2,4,5,2',4',5'-hexachlorobiphenyl co-treated with Diethylhexyl Phthalate co-treated with bisphenol A] results in increased expression of CYP4A14 mRNA (PMID 28433925)
- [Tetrachlorodibenzodioxin co-treated with bisphenol A co-treated with 2,4,5,2',4',5'-hexachlorobiphenyl co-treated with Diethylhexyl Phthalate] results in increased expression of CYP4A14 mRNA (PMID 23756648)
- [Tetrachlorodibenzodioxin co-treated with 2,4,5,2',4',5'-hexachlorobiphenyl co-treated with Diethylhexyl Phthalate co-treated with bisphenol A] results in increased expression of CYP4A31 mRNA (PMID 28433925)
- [Tetrachlorodibenzodioxin co-treated with 2,4,5,2',4',5'-hexachlorobiphenyl co-treated with Diethylhexyl Phthalate co-treated with bisphenol A] results in increased expression of CYP4A32 mRNA (PMID 28433925)
- [Tetrachlorodibenzodioxin co-treated with 2,4,5,2',4',5'-hexachlorobiphenyl co-treated with Diethylhexyl Phthalate co-treated with bisphenol A] results in decreased expression of CYP4F14 mRNA (PMID 28433925)
- [Dietary Sucrose co-treated with Dietary Fats co-treated with bisphenol A co-treated with Diethylhexyl Phthalate co-treated with Tetrachlorodibenzodioxin co-treated with 2,4,5,2',4',5'-hexachlorobiphenyl] results in decreased expression of CYP51 mRNA (PMID 30722647)
- [Tetrachlorodibenzodioxin co-treated with 2,4,5,2',4',5'-hexachlorobiphenyl co-treated with Diethylhexyl Phthalate co-treated with bisphenol A] results in decreased expression of CYP51 mRNA (PMID 28433925)
- [bisphenol A co-treated with Diethylhexyl Phthalate co-treated with Tetrachlorodibenzodioxin co-treated with 2,4,5,2',4',5'-hexachlorobiphenyl] results in increased expression of CYP7A1 mRNA (PMID 30722647)
- [Tetrachlorodibenzodioxin co-treated with 2,4,5,2',4',5'-hexachlorobiphenyl co-treated with Diethylhexyl Phthalate co-treated with bisphenol A] results in increased expression of CYP7A1 mRNA (PMID 28433925)
- [Tetrachlorodibenzodioxin co-treated with bisphenol A co-treated with 2,4,5,2',4',5'-hexachlorobiphenyl co-treated with Diethylhexyl Phthalate co-treated with Dietary Fats] results in increased expression of CYP7A1 mRNA (PMID 23756648)
- [2,4,4'-trichlorobiphenyl co-treated with 2,5,2',5'-tetrachlorobiphenyl co-treated with 2,4,5,2',5'-pentachlorobiphenyl co-treated with 2,2',3',4,4',5-hexachlorobiphenyl co-treated with 2,4,5,2',4',5'-hexachlorobiphenyl co-treated with PCB 180] results in decreased expression of CYSTM1 mRNA (PMID 25510870)
- [2,4,4'-trichlorobiphenyl co-treated with 2,5,2',5'-tetrachlorobiphenyl co-treated with 2,4,5,2',5'-pentachlorobiphenyl co-treated with 2,2',3',4,4',5-hexachlorobiphenyl co-treated with 2,4,5,2',4',5'-hexachlorobiphenyl co-treated with PCB 180] results in increased expression of D10BWG1070E mRNA (PMID 25510870)
- [2,4,4'-trichlorobiphenyl co-treated with 2,5,2',5'-tetrachlorobiphenyl co-treated with 2,4,5,2',5'-pentachlorobiphenyl co-treated with 2,2',3',4,4',5-hexachlorobiphenyl co-treated with 2,4,5,2',4',5'-hexachlorobiphenyl co-treated with PCB 180] results in increased expression of D11ERTD726E mRNA (PMID 25510870)
- [2,4,4'-trichlorobiphenyl co-treated with 2,5,2',5'-tetrachlorobiphenyl co-treated with 2,4,5,2',5'-pentachlorobiphenyl co-treated with 2,2',3',4,4',5-hexachlorobiphenyl co-treated with 2,4,5,2',4',5'-hexachlorobiphenyl co-treated with PCB 180] results in decreased expression of D3ERTD711E mRNA (PMID 25510870)
- [2,4,4'-trichlorobiphenyl co-treated with 2,5,2',5'-tetrachlorobiphenyl co-treated with 2,4,5,2',5'-pentachlorobiphenyl co-treated with 2,2',3',4,4',5-hexachlorobiphenyl co-treated with 2,4,5,2',4',5'-hexachlorobiphenyl co-treated with PCB 180] results in increased expression of D4ERTD681E mRNA (PMID 25510870)
- [2,4,4'-trichlorobiphenyl co-treated with 2,5,2',5'-tetrachlorobiphenyl co-treated with 2,4,5,2',5'-pentachlorobiphenyl co-treated with 2,2',3',4,4',5-hexachlorobiphenyl co-treated with 2,4,5,2',4',5'-hexachlorobiphenyl co-treated with PCB 180] results in increased expression of D5ERTD798E mRNA (PMID 25510870)
- [2,4,4'-trichlorobiphenyl co-treated with 2,5,2',5'-tetrachlorobiphenyl co-treated with 2,4,5,2',5'-pentachlorobiphenyl co-treated with 2,2',3',4,4',5-hexachlorobiphenyl co-treated with 2,4,5,2',4',5'-hexachlorobiphenyl co-treated with PCB 180] results in increased expression of D8ERTD158E mRNA (PMID 25510870)
- [2,4,4'-trichlorobiphenyl co-treated with 2,5,2',5'-tetrachlorobiphenyl co-treated with 2,4,5,2',5'-pentachlorobiphenyl co-treated with 2,2',3',4,4',5-hexachlorobiphenyl co-treated with 2,4,5,2',4',5'-hexachlorobiphenyl co-treated with PCB 180] results in decreased expression of DAB1 mRNA (PMID 25510870)
- [2,4,4'-trichlorobiphenyl co-treated with 2,5,2',5'-tetrachlorobiphenyl co-treated with 2,4,5,2',5'-pentachlorobiphenyl co-treated with 2,2',3',4,4',5-hexachlorobiphenyl co-treated with 2,4,5,2',4',5'-hexachlorobiphenyl co-treated with PCB 180] results in increased expression of DACH1 mRNA (PMID 25510870)
- [2,4,4'-trichlorobiphenyl co-treated with 2,5,2',5'-tetrachlorobiphenyl co-treated with 2,4,5,2',5'-pentachlorobiphenyl co-treated with 2,2',3',4,4',5-hexachlorobiphenyl co-treated with 2,4,5,2',4',5'-hexachlorobiphenyl co-treated with PCB 180] results in decreased expression of DACT1 mRNA (PMID 25510870)
- [2,4,4'-trichlorobiphenyl co-treated with 2,5,2',5'-tetrachlorobiphenyl co-treated with 2,4,5,2',5'-pentachlorobiphenyl co-treated with 2,2',3',4,4',5-hexachlorobiphenyl co-treated with 2,4,5,2',4',5'-hexachlorobiphenyl co-treated with PCB 180] results in decreased expression of DACT2 mRNA (PMID 25510870)
- [2,4,4'-trichlorobiphenyl co-treated with 2,5,2',5'-tetrachlorobiphenyl co-treated with 2,4,5,2',5'-pentachlorobiphenyl co-treated with 2,2',3',4,4',5-hexachlorobiphenyl co-treated with 2,4,5,2',4',5'-hexachlorobiphenyl co-treated with PCB 180] results in decreased expression of DAO mRNA (PMID 25510870)
- [2,4,4'-trichlorobiphenyl co-treated with 2,5,2',5'-tetrachlorobiphenyl co-treated with 2,4,5,2',5'-pentachlorobiphenyl co-treated with 2,2',3',4,4',5-hexachlorobiphenyl co-treated with 2,4,5,2',4',5'-hexachlorobiphenyl co-treated with PCB 180] results in increased expression of DAPK1 mRNA (PMID 25510870)
- [2,4,4'-trichlorobiphenyl co-treated with 2,5,2',5'-tetrachlorobiphenyl co-treated with 2,4,5,2',5'-pentachlorobiphenyl co-treated with 2,2',3',4,4',5-hexachlorobiphenyl co-treated with 2,4,5,2',4',5'-hexachlorobiphenyl co-treated with PCB 180] results in increased expression of DBF4 mRNA (PMID 25510870)
- [2,4,4'-trichlorobiphenyl co-treated with 2,5,2',5'-tetrachlorobiphenyl co-treated with 2,4,5,2',5'-pentachlorobiphenyl co-treated with 2,2',3',4,4',5-hexachlorobiphenyl co-treated with 2,4,5,2',4',5'-hexachlorobiphenyl co-treated with PCB 180] results in decreased expression of DBIL5 mRNA (PMID 25510870)
- [2,4,4'-trichlorobiphenyl co-treated with 2,5,2',5'-tetrachlorobiphenyl co-treated with 2,4,5,2',5'-pentachlorobiphenyl co-treated with 2,2',3',4,4',5-hexachlorobiphenyl co-treated with 2,4,5,2',4',5'-hexachlorobiphenyl co-treated with PCB 180] results in increased expression of DBN1 mRNA (PMID 25510870)
- [2,4,4'-trichlorobiphenyl co-treated with 2,5,2',5'-tetrachlorobiphenyl co-treated with 2,4,5,2',5'-pentachlorobiphenyl co-treated with 2,2',3',4,4',5-hexachlorobiphenyl co-treated with 2,4,5,2',4',5'-hexachlorobiphenyl co-treated with PCB 180] results in increased expression of DCAF17 mRNA (PMID 25510870)
- [2,4,4'-trichlorobiphenyl co-treated with 2,5,2',5'-tetrachlorobiphenyl co-treated with 2,4,5,2',5'-pentachlorobiphenyl co-treated with 2,2',3',4,4',5-hexachlorobiphenyl co-treated with 2,4,5,2',4',5'-hexachlorobiphenyl co-treated with PCB 180] results in increased expression of DCK mRNA (PMID 25510870)
- [2,4,4'-trichlorobiphenyl co-treated with 2,5,2',5'-tetrachlorobiphenyl co-treated with 2,4,5,2',5'-pentachlorobiphenyl co-treated with 2,2',3',4,4',5-hexachlorobiphenyl co-treated with 2,4,5,2',4',5'-hexachlorobiphenyl co-treated with PCB 180] results in decreased expression of DCPP1 mRNA (PMID 25510870)
- [2,4,4'-trichlorobiphenyl co-treated with 2,5,2',5'-tetrachlorobiphenyl co-treated with 2,4,5,2',5'-pentachlorobiphenyl co-treated with 2,2',3',4,4',5-hexachlorobiphenyl co-treated with 2,4,5,2',4',5'-hexachlorobiphenyl co-treated with PCB 180] results in decreased expression of DCPS mRNA (PMID 25510870)
- [2,4,4'-trichlorobiphenyl co-treated with 2,5,2',5'-tetrachlorobiphenyl co-treated with 2,4,5,2',5'-pentachlorobiphenyl co-treated with 2,2',3',4,4',5-hexachlorobiphenyl co-treated with 2,4,5,2',4',5'-hexachlorobiphenyl co-treated with PCB 180] results in increased expression of DCX mRNA (PMID 25510870)
- 2,4,5,2',4',5'-hexachlorobiphenyl promotes the reaction [Tretinoin results in increased expression of DCX protein] (PMID 34627992)
- [2,4,4'-trichlorobiphenyl co-treated with 2,5,2',5'-tetrachlorobiphenyl co-treated with 2,4,5,2',5'-pentachlorobiphenyl co-treated with 2,2',3',4,4',5-hexachlorobiphenyl co-treated with 2,4,5,2',4',5'-hexachlorobiphenyl co-treated with PCB 180] results in increased expression of DDIAS mRNA (PMID 25510870)
- [2,4,4'-trichlorobiphenyl co-treated with 2,5,2',5'-tetrachlorobiphenyl co-treated with 2,4,5,2',5'-pentachlorobiphenyl co-treated with 2,2',3',4,4',5-hexachlorobiphenyl co-treated with 2,4,5,2',4',5'-hexachlorobiphenyl co-treated with PCB 180] results in increased expression of DDR2 mRNA (PMID 25510870)
